Ecoli-GEM: Inorganic Ion Transport and Metabolism
Organism: Escherichia coli str. K-12 substr. MG1655
118 reactions and 86 genes.

1. Silver transport out via proton antiport (AGt3)
   Silver [cytosol] + H+ [extracellular space] → Silver [extracellular space] + H+ [cytosol]
   Genes: cusC [b0572] and cusB [b0574] and cusF [b0573] and cusA [b0575]
   MetaNetX MNXR95620

2. Aminoalkylphosphonate N-acetyltransferase (AMPNTAT)
   Acetyl-CoA + Aminomethylphosphonate → 2-N-acetamidomethylphosphonate + CoA  (cytosol)
   Genes: phnO [b4093]

3. Aerobactin reductase (ARBTNR1)
   2 Aerobactin + FADH2 → 2 Aerobactin minus Fe3 + FAD + 2 Fe2+ + 2 H+  (cytosol)
   MetaNetX MNXR95924

4. Aerobactin secretion (to periplasm) (ARBTNtpp)
   Aerobactin minus Fe3 [cytosol] + H+ [periplasm] → Aerobactin minus Fe3 [periplasm] + H+ [cytosol]
   MetaNetX MNXR95931

5. Iron (Fe+2) transport out via proton antiport (periplasm) (FE2t3pp)
   Fe2+ [cytosol] + H+ [periplasm] → Fe2+ [periplasm] + H+ [cytosol]
   Genes: fieF [b3915]
   Rhea 29441, 29439; MetaNetX MNXR99506

6. Iron (II) transport via ABC system (periplasm) (FE2abcpp)
   ATP [cytosol] + Fe2+ [periplasm] + H2O [cytosol] → ADP [cytosol] + Fe2+ [cytosol] + H+ [cytosol] + Phosphate [cytosol]
   Genes: feoB [b3409]
   MetaNetX MNXR99504

7. Iron (II) transport in via proton symport (periplasm) (FE2t2pp)
   Fe2+ [periplasm] + H+ [periplasm] → Fe2+ [cytosol] + H+ [cytosol]
   Genes: mntH [b2392]
   Rhea 29579, 29582; MetaNetX MNXR99501

8. Iron (+2) transport in via permease (no H+) (FE2tpp)
   Fe2+ [periplasm] → Fe2+ [cytosol]
   Genes: zupT [b3040]
   Rhea 28488, 28487; MetaNetX MNXR99505

9. Ferroxidase (FEROpp), EC 1.16.3.1
   4 Fe2+ + 4 H+ + O2 → 4 Iron (Fe3+) + 2 H2O  (periplasm)
   Genes: cueO [b0123] or bfr [b3336]
   Rhea 11437, 11149; KEGG R00078; MetaNetX MNXR99561

10. Iron (III) transport via ABC system (periplasm to cytoplasm) (FE3abcpp), EC 3.6.3.30
   ATP [cytosol] + Iron (Fe3+) [periplasm] + H2O [cytosol] → ADP [cytosol] + Iron (Fe3+) [cytosol] + H+ [cytosol] + Phosphate [cytosol]
   Rhea 12335, 12332; MetaNetX MNXR99525

11. Aerobactin reductase (ARBTNR2)
   2 Aerobactin + Reduced FMN → 2 Aerobactin minus Fe3 + 2 Fe2+ + FMN + 2 H+  (cytosol)
   MetaNetX MNXR95925

12. Aerobactin reductase (ARBTNR3)
   2 Aerobactin + Reduced riboflavin → 2 Aerobactin minus Fe3 + 2 Fe2+ + 2 H+ + Riboflavin  (cytosol)
   MetaNetX MNXR95926

13. Aerobactin Fe-loading reaction (spontaneous) (ARBTNexs)
   Aerobactin minus Fe3 + Iron (Fe3+) → Aerobactin  (extracellular space)
   Genes: none (spontaneous)
   MetaNetX MNXR95928

14. Calcium (Ca+2) transport out via proton antiport (periplasm) (CA2t3pp)
   Calcium [cytosol] + H+ [periplasm] → Calcium [periplasm] + H+ [cytosol]
   Genes: chaA [b1216]
   MetaNetX MNXR96437

15. Calcium / sodium antiporter (1:1) (CAt6pp)
   Calcium [cytosol] + Sodium [periplasm] ⇌ Calcium [periplasm] + Sodium [cytosol]
   Genes: yrbG [b3196]
   Rhea 29258, 29256; MetaNetX MNXR96460

16. Chloride transport out via proton antiport (2:1) (periplasm) (CLt3_2pp)
   2 Chloride [periplasm] + H+ [cytosol] → 2 Chloride [cytosol] + H+ [periplasm]
   Genes: clcA [b0155]
   Rhea 29569, 29567; MetaNetX MNXR96796

17. Chloride ion transport in via diffusion (periplasm) (CLtipp)
   Chloride [periplasm] → Chloride [cytosol]
   Genes: clcB [b1592]

18. Coprogen(Fe(III)) reductase (CPGNR1)
   2 Coprogen + FADH2 → 2 Coprogen unloaded (no Fe(III)) + FAD + 2 Fe2+ + 2 H+  (cytosol)
   MetaNetX MNXR96868

19. Coprogen unloaded secretion (CPGNUtpp)
   Coprogen unloaded (no Fe(III)) [cytosol] + H+ [periplasm] → Coprogen unloaded (no Fe(III)) [periplasm] + H+ [cytosol]
   MetaNetX MNXR96872

20. Coprogen unloaded secretion (extracellular) (CPGNUtex)
   Coprogen unloaded (no Fe(III)) [periplasm] + H+ [periplasm] → Coprogen unloaded (no Fe(III)) [extracellular space] + H+ [cytosol]
   MetaNetX MNXR96871

21. Coprogen Fe-loading reaction (spontaneaous) (CPGNexs)
   Coprogen unloaded (no Fe(III)) + Iron (Fe3+) → Coprogen  (extracellular space)
   Genes: none (spontaneous)
   MetaNetX MNXR96874

22. Coprogen(Fe(III)) reductase (CPGNR2)
   2 Coprogen + Reduced FMN → 2 Coprogen unloaded (no Fe(III)) + 2 Fe2+ + FMN + 2 H+  (cytosol)
   MetaNetX MNXR96869

23. Coprogen(Fe(III)) reductase (CPGNR3)
   2 Coprogen + Reduced riboflavin → 2 Coprogen unloaded (no Fe(III)) + 2 Fe2+ + 2 H+ + Riboflavin  (cytosol)
   MetaNetX MNXR96870

24. Copper (Cu +1) ABC transporter (periplasm) (CU1abcpp), EC 3.6.3.54
   ATP [cytosol] + Cu+ [cytosol] + H2O [cytosol] → ADP [cytosol] + Cu+ [periplasm] + H+ [cytosol] + Phosphate [cytosol]
   Genes: copA [b0484]
   Rhea 25795, 25794; MetaNetX MNXR96949

25. Cuprous Oxidase (Cu+1) (CU1Opp), EC 1.16.3
   4 Cu+ + 4 H+ + O2 → 4 Copper + 2 H2O  (periplasm)
   Genes: cueO [b0123]
   Rhea 30086, 30085; MetaNetX MNXR96948

26. Copper transport in via permease (no H+) (CU2tpp)
   Copper [periplasm] → Copper [cytosol]
   Genes: zupT [b3040]
   Rhea 28705, 28706; MetaNetX MNXR96951

27. Copper (Cu+2) ABC transporter (periplasm) (CU2abcpp), EC 3.6.3.4
   ATP [cytosol] + Copper [cytosol] + H2O [cytosol] → ADP [cytosol] + Copper [periplasm] + H+ [cytosol] + Phosphate [cytosol]
   Genes: zntA [b3469]
   Rhea 10376, 10377; MetaNetX MNXR96950

28. Cyanide sulfurtransferase (periplasmic) (CYANSTpp), EC 2.8.1.1
   Hydrogen cyanide + Thiosulfate → H+ + Sulfite + Thiocyanate  (periplasm)
   Genes: pspE [b1308]
   Rhea 16883, 16884; KEGG R01931; MetaNetX MNXR138187

29. 23dhbsz3 Fe III transport via ABC system periplasm (DHBSZ3FEabcpp)
   ATP [cytosol] + 2-3-dihydroxybenzoylserine trimer-Fe-III [periplasm] + H2O [cytosol] → ADP [cytosol] + 2-3-dihydroxybenzoylserine trimer-Fe-III [cytosol] + H+ [cytosol] + Phosphate [cytosol]
   Genes: fepC [b0588] and fepG [b0589] and fepD [b0590] and fepB [b0592]
   MetaNetX MNXR97371

30. Fe(III)-(2,3-dihydroxybenzoylserine)3 reductase via NADPH (FE3DHBZS3R)
   2 2-3-dihydroxybenzoylserine trimer-Fe-III + NADPH → 2 2-3-dihydroxybenzoylserine trimer + 2 Fe2+ + 3 H+ + NADP+  (cytosol)
   Genes: nfeF [b3070]

31. FMNH2-dependent monooxygenase (FDMO), EC 1.14.14.5
   Reduced FMN + Isethionic acid + O2 → FMN + Glycolaldehyde + H2O + H+ + Sulfite  (cytosol)
   Genes: ssuD [b0935]
   Rhea 29718, 29715; MetaNetX MNXR99485

32. FMNH2-dependent monooxygenase (methanesulfonate) (FDMO2), EC 1.14.14.34, 1.14.14.5
   Reduced FMN + Methanesulfonate + O2 → Formaldehyde + FMN + H2O + H+ + Sulfite  (cytosol)
   Genes: ssuD [b0935]
   Rhea 29307, 29309; KEGG R10206; MetaNetX MNXR99487

33. FMNH2-dependent monooxygenase (ethanesulfonate) (FDMO3)
   Ethanesulfonate + Reduced FMN + O2 → Acetaldehyde + FMN + H2O + H+ + Sulfite  (cytosol)
   Genes: ssuD [b0935]
   Rhea 29730, 29727; MetaNetX MNXR99489

34. FMNH2-dependent monooxygenase (butanesulfonate) (FDMO4), EC 1.14.14.5
   Butanesulfonate + Reduced FMN + O2 → Butanal + FMN + H2O + H+ + Sulfite  (cytosol)
   Genes: ssuD [b0935]
   MetaNetX MNXR99491

35. FMNH2-dependent monooxygenase (sulfoacetate) (FDMO6)
   Reduced FMN + O2 + Sulfoacetate → FMN + Glyoxylate + H2O + H+ + Sulfite  (cytosol)
   Genes: ssuD [b0935]
   Rhea 29312, 29311; MetaNetX MNXR99495

36. Ferric-dicitrate reductase via nadph (FE3DCITR5)
   2 Fe(III)dicitrate + NADPH → 4 Citrate + 2 Fe2+ + H+ + NADP+  (cytosol)
   Genes: nfeF [b3070]

37. Iron transport from ferric-dicitrate via ABC system (periplasm) (FE3DCITabcpp)
   ATP [cytosol] + Fe(III)dicitrate [periplasm] + H2O [cytosol] → ADP [cytosol] + 2 Citrate [cytosol] + Iron (Fe3+) [cytosol] + H+ [cytosol] + Phosphate [cytosol]
   Genes: fecE [b4287] and fecD [b4288] and fecC [b4289] and fecB [b4290]
   MetaNetX MNXR99508

38. Dicitrate Fe(III) binding (spontaneous) (FE3DCITexs)
   2 Citrate + Iron (Fe3+) → Fe(III)dicitrate  (extracellular space)
   Genes: none (spontaneous)

39. Ferric-dicitrate transport via ABC system (periplasm) (FE3HOXabcpp)
   ATP [cytosol] + Fe(III)hydroxamate [periplasm] + H2O [cytosol] → ADP [cytosol] + Fe(III)hydroxamate [cytosol] + H+ [cytosol] + Phosphate [cytosol]
   Genes: fhuC [b0151] and fhuD [b0152] and fhuB [b0153]
   MetaNetX MNXR99519

40. Fe(III)hydroxamate reductase (FE3HOXR1)
   FADH2 + 2 Fe(III)hydroxamate → FAD + 2 Fe2+ + 2 Fe(III)hydoxamate, unloaded + 2 H+  (cytosol)
   MetaNetX MNXR99514

41. Fe(III)hydroxamate unloaded secretion (FE3HOXUtex)
   Fe(III)hydoxamate, unloaded [cytosol] + H+ [periplasm] → Fe(III)hydoxamate, unloaded [periplasm] + H+ [cytosol]
   MetaNetX MNXR99517

42. Fe(III)hydroxamate unloaded secretion (extracellular) (FE3HOXUtpp)
   Fe(III)hydoxamate, unloaded [periplasm] + H+ [periplasm] → Fe(III)hydoxamate, unloaded [extracellular space] + H+ [cytosol]
   MetaNetX MNXR99518

43. Fe(III) hydroxamate Fe-loading reaction (spontaneaous) (FE3HOXexs)
   Iron (Fe3+) + Fe(III)hydoxamate, unloaded → Fe(III)hydroxamate  (extracellular space)
   Genes: none (spontaneous)
   MetaNetX MNXR99520

44. Fe(III)hydroxamate reductase (FE3HOXR2)
   2 Fe(III)hydroxamate + Reduced FMN → 2 Fe2+ + 2 Fe(III)hydoxamate, unloaded + FMN + 2 H+  (cytosol)
   MetaNetX MNXR99515

45. Fe(III)hydroxamate reductase (FE3HOXR3)
   2 Fe(III)hydroxamate + Reduced riboflavin → 2 Fe2+ + 2 Fe(III)hydoxamate, unloaded + 2 H+ + Riboflavin  (cytosol)
   MetaNetX MNXR99516

46. Ferrichrome transport via ABC system (periplasm) (FECRMabcpp), EC 3.6.3.34
   ATP [cytosol] + Ferrichrome [periplasm] + H2O [cytosol] → ADP [cytosol] + Ferrichrome [cytosol] + H+ [cytosol] + Phosphate [cytosol]
   Genes: fhuB [b0153] and fhuD [b0152] and fhuC [b0151]
   MetaNetX MNXR99535

47. Ferrichrome reductase (FECRMR1)
   FADH2 + 2 Ferrichrome → FAD + 2 Fe2+ + 2 Ferrichrome minus Fe(III) + 2 H+  (cytosol)
   MetaNetX MNXR99530

48. Ferrichrome (minus Fe) secretion (to periplasm) (FECRMUtpp)
   Ferrichrome minus Fe(III) [cytosol] + H+ [periplasm] → Ferrichrome minus Fe(III) [periplasm] + H+ [cytosol]
   MetaNetX MNXR99534

49. Ferrichrome (minus Fe) secretion (to extracellular) (FECRMUtex)
   Ferrichrome minus Fe(III) [periplasm] + H+ [periplasm] → Ferrichrome minus Fe(III) [extracellular space] + H+ [cytosol]
   MetaNetX MNXR99533

50. Ferrichrome Fe(III)-loading reaction (spontaneous) (FECRMexs)
   Iron (Fe3+) + Ferrichrome minus Fe(III) → Ferrichrome  (extracellular space)
   Genes: none (spontaneous)
   MetaNetX MNXR99536

51. Ferrichrome reductase (FECRMR2)
   2 Ferrichrome + Reduced FMN → 2 Fe2+ + 2 Ferrichrome minus Fe(III) + FMN + 2 H+  (cytosol)
   MetaNetX MNXR99531

52. Ferrichrome reductase (FECRMR3)
   2 Ferrichrome + Reduced riboflavin → 2 Fe2+ + 2 Ferrichrome minus Fe(III) + 2 H+ + Riboflavin  (cytosol)
   MetaNetX MNXR99532

53. Fe-enterobactin transport via ABC system (periplasm) (FEENTERabcpp), EC 3.6.3.34
   ATP [cytosol] + Fe-enterobactin [periplasm] + H2O [cytosol] → ADP [cytosol] + Fe-enterobactin [cytosol] + H+ [cytosol] + Phosphate [cytosol]
   Genes: fepG [b0589] and fepB [b0592] and fepD [b0590] and fepC [b0588]
   MetaNetX MNXR99546

54. Enterochelin Esterase (Fe containing) (FEENTERES)
   Fe-enterobactin + H2O → 2-3-dihydroxybenzoylserine trimer-Fe-III  (cytosol)
   Genes: fes [b0585]

55. Fe-enterobactin reduction (Fe(III)-unloading) (FEENTERR1)
   FADH2 + 2 Fe-enterobactin → 2 Enterochelin + FAD + 2 Fe2+ + 2 H+  (cytosol)
   MetaNetX MNXR99543

56. Enterochelin Esterase (ENTERES), EC 3.1.1
   Enterochelin + 3 H2O → 3 2,3-dihydroxybenzoylserine + 3 H+  (cytosol)
   Genes: fes [b0585]
   Rhea 28021, 28019; MetaNetX MNXR97934

57. Fe-enterobactin reduction (Fe(III)-unloading) (FEENTERR2)
   2 Fe-enterobactin + Reduced FMN → 2 Enterochelin + 2 Fe2+ + FMN + 2 H+  (cytosol)
   MetaNetX MNXR99544

58. Fe-enterobactin reduction (Fe(III)-unloading) (FEENTERR3)
   2 Fe-enterobactin + Reduced riboflavin → 2 Enterochelin + 2 Fe2+ + 2 H+ + Riboflavin  (cytosol)
   MetaNetX MNXR99545

59. Fe-enterobactin reduction via nadph (FEENTERR4)
   2 Fe-enterobactin + NADPH → 2 Enterochelin + 2 Fe2+ + H+ + NADP+  (cytosol)
   Genes: nfeF [b3070]

60. Enterochelin transport (secretion periplasm) (FEENTERtex)
   Enterochelin [periplasm] + H+ [periplasm] → Enterochelin [extracellular space] + H+ [cytosol]
   Genes: tolC [b3035]
   MetaNetX MNXR99548

61. Enterobactin Fe(III) binding (spontaneous) (FEENTERexs)
   Enterochelin + Iron (Fe3+) → Fe-enterobactin  (extracellular space)
   Genes: none (spontaneous)
   MetaNetX MNXR99547

62. Ferroxamine transport via ABC system (periplasm) (FEOXAMabcpp)
   ATP [cytosol] + Generic ferrioxamine-Fe-III [periplasm] + H2O [cytosol] → ADP [cytosol] + Generic ferrioxamine-Fe-III [cytosol] + H+ [cytosol] + Phosphate [cytosol]
   Genes: fhuD [b0152] and fhuB [b0153] and fhuC [b0151]
   MetaNetX MNXR143100

63. Ferroxamine reductase (FEOXAMR1)
   FADH2 + 2 Generic ferrioxamine-Fe-III → FAD + 2 Fe2+ + 2 Ferroxamine minus Fe(3) + 2 H+  (cytosol)
   Genes: fhuF [b4367]
   MetaNetX MNXR143097

64. Ferroxamine (minus Fe3) secretion (to periplasm) (FEOXAMUtpp)
   Ferroxamine minus Fe(3) [cytosol] + H+ [periplasm] → Ferroxamine minus Fe(3) [periplasm] + H+ [cytosol]
   MetaNetX MNXR99555

65. Ferroxamine (minus Fe3) secretion (to extracellular) (FEOXAMUtex)
   Ferroxamine minus Fe(3) [periplasm] + H+ [periplasm] → Ferroxamine minus Fe(3) [extracellular space] + H+ [cytosol]
   MetaNetX MNXR99554

66. Ferroxamine Fe3-loading reaction (spontaneous) (FEOXAMexs)
   Iron (Fe3+) + Ferroxamine minus Fe(3) → Generic ferrioxamine-Fe-III  (extracellular space)
   Genes: none (spontaneous)
   MetaNetX MNXR143101

67. Ferroxamine reductase (FEOXAMR2)
   2 Generic ferrioxamine-Fe-III + Reduced FMN → 2 Fe2+ + 2 Ferroxamine minus Fe(3) + FMN + 2 H+  (cytosol)
   Genes: fhuF [b4367]
   MetaNetX MNXR143098

68. Ferroxamine reductase (FEOXAMR3)
   2 Generic ferrioxamine-Fe-III + Reduced riboflavin → 2 Fe2+ + 2 Ferroxamine minus Fe(3) + 2 H+ + Riboflavin  (cytosol)
   Genes: fhuF [b4367]
   MetaNetX MNXR143099

69. Hydrogen sulfide oxidation (H2SO)
   Hydrogen sulfide + 2 O2 → 2 H+ + Sulfate  (cytosol)
   MetaNetX MNXR100493

70. Mercury (Hg+2) ABC transporter (periplasm) (HG2abcpp)
   ATP [cytosol] + H2O [cytosol] + Mercury charged 2 [cytosol] → ADP [cytosol] + H+ [cytosol] + Mercury charged 2 [periplasm] + Phosphate [cytosol]
   Genes: zntA [b3469]
   MetaNetX MNXR100623

71. Mercury (Hg+2) transport out via proton antiport (periplasm) (HG2t3pp)
   H+ [periplasm] + Mercury charged 2 [cytosol] → H+ [cytosol] + Mercury charged 2 [periplasm]
   Genes: fieF [b3915]
   MetaNetX MNXR100624

72. Magnesium (Mg+2) transport in/out via proton antiport (periplasm) (MG2t3_2pp)
   2 H+ [cytosol] + Magnesium [periplasm] ⇌ 2 H+ [periplasm] + Magnesium [cytosol]
   MetaNetX MNXR101508

73. Magnesium (+2) transport in via diffusion (MG2tpp)
   Magnesium [periplasm] → Magnesium [cytosol]
   Genes: corA [b3816]
   Rhea 29827, 29828; MetaNetX MNXR101507

74. Magnesium (Mg+2) ABC transporter (ubtake, periplasm) (MG2uabcpp), EC 3.6.3.2
   ATP [cytosol] + H2O [cytosol] + Magnesium [periplasm] → ADP [cytosol] + H+ [cytosol] + Magnesium [cytosol] + Phosphate [cytosol]
   Genes: mgtA [b4242]
   Rhea 10261, 10262; MetaNetX MNXR101505

75. Molybdate transport via ABC system (periplasm) (MOBDabcpp), EC 3.6.3.29
   ATP [cytosol] + H2O [cytosol] + Molybdate [periplasm] → ADP [cytosol] + H+ [cytosol] + Molybdate [cytosol] + Phosphate [cytosol]
   Genes: (modB [b0764] and modC [b0765] and modA [b0763]) or (cysA [b2422] and cysW [b2423] and cysU [b2424] and sbp [b3917]) or (cysP [b2425] and cysA [b2422] and cysW [b2423] and cysU [b2424])
   Rhea 22020, 22023; MetaNetX MNXR101689

76. Nitrious oxide transport (diffusion) (N2Otpp)
   Nitrous oxide [periplasm] ⇌ Nitrous oxide [cytosol]
   Genes: none (spontaneous)
   MetaNetX MNXR101797

77. Sodium proton antiporter (H:NA is 1.5) (periplasm) (NAt3_1p5pp)
   3 H+ [periplasm] + 2 Sodium [cytosol] → 3 H+ [cytosol] + 2 Sodium [periplasm]
   Genes: nhaB [b1186]
   Rhea 29249, 29250; MetaNetX MNXR101914

78. Sodium proton antiporter (H:NA is 2) (periplasm) (NAt3_2pp)
   2 H+ [periplasm] + Sodium [cytosol] → 2 H+ [cytosol] + Sodium [periplasm]
   Genes: nhaA [b0019]
   Rhea 29252, 29251; MetaNetX MNXR101915

79. Sodium transport out via proton antiport (cytoplasm to periplasm) (NAt3pp)
   H+ [periplasm] + Sodium [cytosol] → H+ [cytosol] + Sodium [periplasm]
   Genes: mdfA [b0842] or chaA [b1216]
   Rhea 29422, 29420; MetaNetX MNXR101803

80. Ammonia reversible transport (periplasm) (NH4tpp)
   Ammonium [periplasm] ⇌ Ammonium [cytosol]
   Genes: amtB [b0451] (can also be spontaneous)
   Rhea 28749, 28748; MetaNetX MNXR101950

81. NO transport (diffusion) (NOtpp)
   Nitric oxide [periplasm] ⇌ Nitric oxide [cytosol]
   Genes: none (spontaneous)
   MetaNetX MNXR101998

82. O2 transport via diffusion (periplasm) (O2tpp)
   O2 [periplasm] ⇌ O2 [cytosol]
   Genes: none (spontaneous)
   MetaNetX MNXR102090

83. Phosphate reversible transport via symport (periplasm) (PIt2rpp)
   H+ [periplasm] + Phosphate [periplasm] → H+ [cytosol] + Phosphate [cytosol]
   Genes: pitA [b3493] or pitB [b2987]
   Rhea 29939, 29941; MetaNetX MNXR102872

84. Phosphate export via facillated diffusion (periplasm) (PItpp)
   Phosphate [cytosol] → Phosphate [periplasm]
   Genes: yjbB [b4020]

85. Phosphate transport via ABC system (uptake, periplasm) (PIuabcpp), EC 3.6.3.27
   ATP [cytosol] + H2O [cytosol] + Phosphate [periplasm] → ADP [cytosol] + H+ [cytosol] + 2 Phosphate [cytosol]
   Genes: pstB [b3725] and pstC [b3727] and pstS [b3728] and pstA [b3726]
   Rhea 24441, 24442; MetaNetX MNXR102870

86. Selenatenate transport via ABC system (periplasm) (SELabcpp)
   ATP [cytosol] + H2O [cytosol] + Selenate [periplasm] → ADP [cytosol] + H+ [cytosol] + Phosphate [cytosol] + Selenate [cytosol]
   Genes: (cysW [b2423] and cysA [b2422] and cysP [b2425] and cysU [b2424]) or (cysW [b2423] and cysA [b2422] and sbp [b3917] and cysU [b2424])

87. Selenate reductase (SELR)
   Menaquinol 8 + Selenate → H2O + Menaquinone 8 + Selenite  (cytosol)
   Genes: ynfG [b1589] and ynfH [b1590] and ynfF [b1588] and ynfE [b1587]
   Rhea 34939, 34940; MetaNetX MNXR104323

88. Selenate glutathione reductase (SELGTHR)
   4 Reduced glutathione + 2 H+ + Selenite → Selenodiglutathione + Oxidized glutathione + 3 H2O  (cytosol)
   Rhea 34906, 34903; KEGG R09367; MetaNetX MNXR104318

89. Selenate glutathione reductase II (SELGTHR2)
   Selenodiglutathione + H+ + NADPH → Glutathiolselenolate + Reduced glutathione + NADP+  (cytosol)
   MetaNetX MNXR104319

90. Selenate glutathione reductase III (SELGTHR3)
   Glutathiolselenolate + NADPH → Reduced glutathione + NADP+ + Selenide  (cytosol)
   MetaNetX MNXR104320

91. Arsenate reductase (ASR), EC 1.20.4.1
   Arsenate + 2 Reduced glutathione → Arsenite + Oxidized glutathione + H2O  (cytosol)
   Genes: grxB [b1064] and arsC [b3503]
   MetaNetX MNXR96113

92. Selenite ABC transporter (periplasm) (SLNTabcpp)
   ATP [cytosol] + H2O [cytosol] + Selenite [periplasm] → ADP [cytosol] + H+ [cytosol] + Phosphate [cytosol] + Selenite [cytosol]
   Genes: (cysW [b2423] and cysA [b2422] and cysP [b2425] and cysU [b2424]) or (cysW [b2423] and cysA [b2422] and sbp [b3917] and cysU [b2424])

93. SO2 transport via diffusion (periplasm) (SO2tpp)
   Sulfur dioxide [periplasm] ⇌ Sulfur dioxide [cytosol]
   Genes: none (spontaneous)
   MetaNetX MNXR104456

94. Sulfate transport in via proton symport (periplasm to cytoplasm) (SO4t2pp)
   H+ [periplasm] + Sulfate [periplasm] → H+ [cytosol] + Sulfate [cytosol]
   Genes: cysZ [b2413]
   Rhea 28575, 28574; MetaNetX MNXR104466

95. Sulfate transport via ABC system (periplasm) (SULabcpp), EC 3.6.3.25
   ATP [cytosol] + H2O [cytosol] + Sulfate [periplasm] → ADP [cytosol] + H+ [cytosol] + Phosphate [cytosol] + Sulfate [cytosol]
   Genes: (cysW [b2423] and cysU [b2424] and cysA [b2422] and cysP [b2425]) or (modB [b0764] and modC [b0765] and modA [b0763]) or (cysA [b2422] and cysW [b2423] and cysU [b2424] and sbp [b3917])
   Rhea 10192, 10193; MetaNetX MNXR104655

96. Thiosulfate transport via ABC system (periplasm) (TSULabcpp), EC 3.6.3.25
   ATP [cytosol] + H2O [cytosol] + Thiosulfate [periplasm] → ADP [cytosol] + H+ [cytosol] + Phosphate [cytosol] + Thiosulfate [cytosol]
   Genes: (cysW [b2423] and cysA [b2422] and cysU [b2424] and sbp [b3917]) or (cysA [b2422] and cysP [b2425] and cysU [b2424] and cysW [b2423])
   Rhea 29872, 29873; MetaNetX MNXR104964

97. Tungstate transport via ABC system (periplasm) (TUNGSabcpp), EC 3.6.3.55
   ATP [cytosol] + H2O [cytosol] + Tungstate [periplasm] → ADP [cytosol] + H+ [cytosol] + Phosphate [cytosol] + Tungstate [cytosol]
   Genes: modB [b0764] and modC [b0765] and modA [b0763]
   Rhea 35030, 35028; MetaNetX MNXR104978

98. Cadmium (Cd+2) ABC transporter (periplasm) (CD2abcpp), EC 3.6.3.46, 3.6.3.3
   ATP [cytosol] + Cadmium [cytosol] + H2O [cytosol] → ADP [cytosol] + Cadmium [periplasm] + H+ [cytosol] + Phosphate [cytosol]
   Genes: zntA [b3469]
   Rhea 12134, 12135; MetaNetX MNXR96495

99. Cadmium (+2) transport in via permease (no H+) (CD2tpp)
   Cadmium [periplasm] → Cadmium [cytosol]
   Genes: zupT [b3040]
   Rhea 28709, 28708; MetaNetX MNXR96499

100. Cadmium (Cd+2) transport out via proton antiport (periplasm) (CD2t3pp)
   Cadmium [cytosol] + H+ [periplasm] → Cadmium [periplasm] + H+ [cytosol]
   Genes: fieF [b3915] or zitB [b0752]
   Rhea 28740, 28741; MetaNetX MNXR96497

101. Cobalt (Co+2) ABC transporter (periplasm) (COBALT2abcpp)
   ATP [cytosol] + Co2+ [cytosol] + H2O [cytosol] → ADP [cytosol] + Co2+ [periplasm] + H+ [cytosol] + Phosphate [cytosol]
   Genes: zntA [b3469]
   Rhea 32782, 32779; MetaNetX MNXR96819

102. Cobalt transport in via permease (no H+) (COBALT2tpp)
   Co2+ [periplasm] → Co2+ [cytosol]
   Genes: zupT [b3040] or corA [b3816]
   Rhea 28579, 28580; MetaNetX MNXR96821

103. Cobalt (Co+2) transport out via proton antiport (periplasm) (COBALT2t3pp)
   Co2+ [cytosol] + H+ [periplasm] → Co2+ [periplasm] + H+ [cytosol]
   Genes: zitB [b0752] or fieF [b3915]
   MetaNetX MNXR96820

104. Potassium ABC transporter (periplasm) (Kabcpp), EC 3.6.3.10, 3.6.3.12
   ATP [cytosol] + H2O [cytosol] + Potassium [periplasm] → ADP [cytosol] + H+ [cytosol] + Potassium [cytosol] + Phosphate [cytosol]
   Genes: (kdpA [b0698] and kdpB [b0697] and kdpC [b0696]) or (kdpA [b0698] and kdpC [b0696] and kdpB [b0697] and kdpF [b4513])
   Rhea 16777, 16778; MetaNetX MNXR100657

105. Potassium transport out via proton antiport (periplasm) (Kt3pp)
   H+ [periplasm] + Potassium [cytosol] → H+ [cytosol] + Potassium [periplasm]
   Genes: kefB [b3350] or kefC [b0047] or chaA [b1216] or mdfA [b0842]
   Rhea 29470, 29467; MetaNetX MNXR100939

106. Potassium transport in via proton symport (periplasm) (Kt2pp)
   H+ [periplasm] + Potassium [periplasm] → H+ [cytosol] + Potassium [cytosol]
   Genes: (trkH [b3849] and sapD [b1291] and trkA [b3290]) or kch [b1250] or (sapD [b1291] and trkG [b1363] and trkA [b3290]) or kup [b3747]
   Rhea 28490, 28493; MetaNetX MNXR100951

107. Manganese (Mn+2) transport out via proton antiport (periplasm) (MN2t3pp)
   H+ [periplasm] + Manganese [cytosol] → H+ [cytosol] + Manganese [periplasm]
   Genes: fieF [b3915] or zitB [b0752]
   MetaNetX MNXR101669

108. Manganese transport in via permease (no H+) (MN2tpp)
   Manganese [periplasm] → Manganese [cytosol]
   Genes: zupT [b3040]
   Rhea 28702, 28699; MetaNetX MNXR101670

109. Nickle (Ni+2) ABC transporter (periplasm) (NI2abcpp), EC 3.6.3.24
   ATP [cytosol] + H2O [cytosol] + Nickel [cytosol] → ADP [cytosol] + H+ [cytosol] + Nickel [periplasm] + Phosphate [cytosol]
   Genes: zntA [b3469]
   Rhea 15560, 15559; MetaNetX MNXR101955

110. Nickel (+2) transport in via permease (no H+) (NI2tpp)
   Nickel [periplasm] → Nickel [cytosol]
   Genes: corA [b3816]
   Rhea 29833, 29831; MetaNetX MNXR101958

111. Nickle (Ni+2) transport out via proton antiport (periplasm) (NI2t3pp)
   H+ [periplasm] + Nickel [cytosol] → H+ [cytosol] + Nickel [periplasm]
   Genes: fieF [b3915] or zitB [b0752]
   MetaNetX MNXR101956

112. Nickel transport via ABC system (uptake, periplasm) (NI2uabcpp), EC 3.6.3.24
   ATP [cytosol] + H2O [cytosol] + Nickel [periplasm] → ADP [cytosol] + H+ [cytosol] + Nickel [cytosol] + Phosphate [cytosol]
   Genes: (nikE [b3480] and nikA [b3476] and nikD [b3479] and nikB [b3477] and nikC [b3478]) or mgtA [b4242]
   Rhea 15557, 15558; MetaNetX MNXR101959

113. Nitrite transport in via proton symport, reversible (periplasm) (NO2t2rpp)
   H+ [periplasm] + Nitrite [periplasm] ⇌ H+ [cytosol] + Nitrite [cytosol]
   Genes: narK [b1223] or nirC [b3367]
   MetaNetX MNXR101984

114. Nitrate transport in via nitrite antiport (periplasm) (NO3t7pp)
   Nitrite [cytosol] + Nitrate [periplasm] → Nitrite [periplasm] + Nitrate [cytosol]
   Genes: narK [b1223] or narU [b1469]
   Rhea 28746, 28743; MetaNetX MNXR101995

115. Zinc (Zn+2) ABC transporter, efflux (periplasm) (ZN2abcpp), EC 3.6.3.5
   ATP [cytosol] + H2O [cytosol] + Zinc [cytosol] → ADP [cytosol] + H+ [cytosol] + Phosphate [cytosol] + Zinc [periplasm]
   Genes: zntA [b3469]
   Rhea 20622, 20624; MetaNetX MNXR105277

116. Zinc transport in via permease (no H+) (ZN2tpp)
   Zinc [periplasm] → Zinc [cytosol]
   Genes: zupT [b3040]
   Rhea 29353, 29351; MetaNetX MNXR105280

117. Zinc (Zn+2) transport out via proton antiport (periplasm) (ZN2t3pp)
   H+ [periplasm] + Zinc [cytosol] → H+ [cytosol] + Zinc [periplasm]
   Genes: fieF [b3915] or zitB [b0752]
   Rhea 28842, 28840; MetaNetX MNXR105278

118. Zinc (Zn+2) transport via ABC system (periplasm) (ZNabcpp), EC 3.6.3.5
   ATP [cytosol] + H2O [cytosol] + Zinc [periplasm] → ADP [cytosol] + H+ [cytosol] + Phosphate [cytosol] + Zinc [cytosol]
   Genes: znuB [b1859] and znuC [b1858] and znuA [b1857]
   Rhea 29796, 29798; MetaNetX MNXR105281

Genes: cusC, cusB, cusF, cusA, phnO, grxB, arsC, chaA, yrbG, zntA, fieF, zitB, zupT, clcA, clcB, corA, cueO, copA, pspE, fepC, fepG, fepD, fepB, fes, ssuD, feoB, mntH, nfeF, fecE, fecD, fecC, fecB, fhuC, fhuD, fhuB, tolC, fhuF, bfr, kdpA, kdpB, kdpC, kdpF, trkH, sapD, trkA, kch, trkG, kup, kefB, kefC, mdfA, mgtA, modB, modC, modA, cysA, cysW, cysU, sbp, cysP, nhaB, nhaA, amtB, nikE, nikA, nikD, nikB, nikC, narK, nirC, narU, pitA, pitB, yjbB, pstB, pstC, pstS, pstA, ynfG, ynfH, ynfF, ynfE, cysZ, znuB, znuC, znuA